ZNF775 (Homo sapiens): relations recorded in Comparative Toxicogenomics Database
This database curates links between chemicals and genes. Its gene-to-gene pairs are inferred by rule, often only because both genes are linked to the same chemical, so the cited papers may not show a direct effect.

ZNF775 has its expression controlled by NOG [PMID 27188386].
ZNF775 is affected by FR900359 [PMID 37730182]; N(alpha)-methyl-L-tryptophan [PMID 31054353]; Resveratrol [PMID 23557933]; benzo[e]pyrene [PMID 30157460]; cadmium atom [PMID 35301059]; cisplatin [PMID 27392435]; copper(II) sulfate [PMID 19549813]; dexamethasone [PMID 25136773]; dorsomorphin [PMID 27188386]; genistein [PMID 25136773]; methapyrilene [PMID 30157460]; phenylmercury acetate [PMID 26272509, 27188386]; sodium arsenite [PMID 34032870]; urethane [PMID 28818685]; valproic acid [PMID 28001369]; zoledronic acid [PMID 24714768].